Cybrd1 (MGI:MGI:2654575)
Organism: Mus musculus
Type: Gene Ontology causal activity model

Annotated activities:
- Cybrd1 acts causally upstream of or within response to iron ion [direct assay: PMID 11230685]
Other statements:
- Cybrd1 (located in brush border membrane) [direct assay: PMID 11230685]